conserved hypothetical protein (PA4583); also called rtcB

Organism: Pseudomonas aeruginosa PAO1
Location: Cytoplasmic
General function: RNA processing
Specific function: RNA ligase activity